# PTPRCAP (protein tyrosine phosphatase receptor type C associated protein)

Organism: Homo sapiens
Source: PhosphoSitePlus regulatory sites

Modified sites with a known effect (2):
- S153 phosphorylation: RAEEARDsDTEGDLV | domain PTPRCAP | function: protein stabilization | PMID 30482149
- S163 phosphorylation: EGDLVLGsPGPASAG | domain PTPRCAP | process: signaling pathway regulation | note: PKC, MAPK pathway | PMID 31537385

Protein type: Cell surface; Membrane protein, integral
UniProt: Q14761
